SUN5 (Homo sapiens): relations recorded in Comparative Toxicogenomics Database

SUN5 is affected by Resveratrol [PMID 23557933]; benzo[a]pyrene [PMID 27901495]; propanal [PMID 26079696].